Enzyme: Deleted entry
EC 4.1.1.26
Class: Lyases > Carbon-carbon lyases > Carboxy-lyases

Comment
Deleted entry: DOPA decarboxylase. Now included with EC 4.1.1.28 aromatic-L-amino-acid decarboxylase

History
EC 4.1.1.26 created 1961, deleted 1972
